Compound: Troleandomycin
KEGG compound C12753
Also called: Triacetyloleandomycin

Properties
* Formula: C41H67NO15
* Exact mass: 813.4511
* Mol weight: 813.97

Classification
* Lipids > PK  Polyketides > PK04 Macrolides and lactone polyketides

Comment
* Same as: D01322

Cross-references
* CAS: 2751-09-9
* PubChem: 583142
* LIPIDMAPS: LMPK04000042
* NIKKAJI: J7.904I
